MNXR187685: cis-delta15-3-oxo-C34:1-[acyl-carrier protein] synthase

Reaction: O-[S-(13Z-dotriacontenoylpantetheine)-4'-phosphoryl]-L-serine residue + Malonyl-acyl-carrierprotein- = O-[S-3-oxo-(15Z-tetratriacontenoylpantetheine)-4'-phosphoryl]-L-serine residue + CO2 + ACP
Not balanced or not checked.
Compounds:
- O-[S-(13Z-dotriacontenoylpantetheine)-4'-phosphoryl]-L-serine residue (MNXM11077; chebi:87872), C46H85N3O9PS*2, charge -1, SMILES [*]N[C@@H](COP(=O)([O-])OCC(C)(C)[C@@H](O)C(=O)NCCC(=O)NCCSC(=O)CCCCCCCCCCC/C=C\CCCCCCCCCCCCCCCCCC)C([*])=O
- Malonyl-acyl-carrierprotein- (MNXM731940; seedM:cpd11492)
- O-[S-3-oxo-(15Z-tetratriacontenoylpantetheine)-4'-phosphoryl]-L-serine residue (MNXM11079; chebi:87873), C48H87N3O10PS*2, charge -1, SMILES [*]N[C@@H](COP(=O)([O-])OCC(C)(C)[C@@H](O)C(=O)NCCC(=O)NCCSC(=O)CC(=O)CCCCCCCCCCC/C=C\CCCCCCCCCCCCCCCCCC)C([*])=O
- CO2 (MNXM13; chebi:16526), CO2, charge 0, SMILES O=C=O
- ACP (MNXM740696; seedM:cpd11493)

The same reaction in each source database:
- ModelSEED rxn47877 (cis-delta15-3-oxo-C34:1-[acyl-carrier protein] synthase): Malonyl-acyl-carrierprotein- + a cis-delta13-C32:1-[acp] = CO2 + ACP + a cis-delta15-3-oxo-C34:1-[acp]
